Beta-lactam Resistance in Pseudomonas aeruginosa: Current Status, Future Prospects
β-lactam Resistance in Pseudomonas aeruginosa: Current Status, Future Prospects. Karl A. Glen, et al. Pathogens. 2021 Dec;10(12):1638. PMC8706265, F5

Regulation of ampC expression. (A) Under normal cellular conditions expression of ampC is repressed. LMM PBPs such as PBP4 hydrolyse uncross-linked peptidoglycan pentapeptides to tetrapeptides. During recycling of peptidoglycan, peptidoglycan fragments (the majority being NAG-NAM tetrapeptide cleaved from the NAG-NAM chains by lytic transglycosylases) are imported into the cytoplasm. NAG is removed by NagZ, after which NAM is cleaved from the peptide side chain by AmpD. NAG, NAM and the peptide side chains are used in synthesis of new peptidoglycan. Excess peptidoglycan precursor UDP-NAM pentapeptide formed through recycling as well as de novo synthesis binds to the AmpR regulator protein, which acts as a repressor inhibiting ampC expression. (B) β-lactams cause upregulation of ampC. Increased peptidoglycan recycling occurs because of the presence of β-lactams, which also inhibit conversion of tetrapeptides to pentapeptides by LMMs PBPs. The resulting peptidoglycan fragments (primarily NAG-NAM pentapeptide but also NAG-NAM tripeptide [not shown]) are imported into the cytoplasm. In the recycling pathway, AmpD becomes saturated because of increased amounts of peptidoglycan fragments, increasing the intracellular concentrations of the AmpR activator molecules NAG-NAM pentapeptide, NAM-pentapeptide and NAG-NAM tripeptide. Increased export of UDP-NAM pentapeptide for peptidoglycan synthesis also occurs. The activator molecules outcompete UDP-NAM pentapeptide for binding to AmpR and the AmpR-activator complexes trigger increased expression of ampC. UDP, uridine diphosphate; NAG, N-acetyl glucosamine; NAM, N-acetyl muramic acid; pentapeptide, L-alanine-γ-D-Glutamate-meso-DAP-D-Ala-D-Ala.
